Lipid Peroxides
Mus musculus, Comparative Toxicogenomics Database, MeSH D008054

Interactions in context:
- [HFE gene mutant form co-treated with TFR2 gene mutant form] results in increased abundance of Lipid Peroxides (PMID 22383097)
- PPARA protein affects the reaction [Bezafibrate results in increased abundance of Lipid Peroxides] (PMID 20594415)
- PPARA protein affects the reaction [Clofibrate results in decreased chemical synthesis of Lipid Peroxides] (PMID 16054168)
- SOD2 protein affects the abundance of Lipid Peroxides (PMID 15890620)

Effects on cell and tissue processes:
- [gymnodimine A results in increased detection of oxidative stress] which results in increased abundance of Lipid Peroxides, in Breast, Cell Line, Tumor (PMID 37739050)
- [Acrolein results in increased ferroptosis] which results in increased abundance of Lipid Peroxides, in Insulin-Secreting Cells, Cell Line (PMID 34813903)
- [Benzene affects lipid catabolic process] which results in increased abundance of Lipid Peroxides, in Bone Marrow, Hematopoietic Stem Cells (PMID 35661779)
- boldine inhibits the reaction [[[Ethanol co-treated with Hydrochloric Acid] affects lipid catabolic process] which results in increased abundance of Lipid Peroxides], in Stomach, Cell Membrane (PMID 32531310)
- Chlorogenic Acid inhibits the reaction [[sodium arsenite affects lipid catabolic process] which results in increased abundance of Lipid Peroxides], in Testis (PMID 33242462)
- Deferoxamine inhibits the reaction [[Benzene affects lipid catabolic process] which results in increased abundance of Lipid Peroxides], in Bone Marrow, Hematopoietic Stem Cells (PMID 35661779)
- epigallocatechin gallate inhibits the reaction [[[sodium arsenite results in increased abundance of Arsenic] which affects lipid catabolic process] which results in increased abundance of Lipid Peroxides], in Liver (PMID 31350662)
- epigallocatechin gallate inhibits the reaction [[[sodium arsenite results in increased abundance of Arsenic] which affects lipid catabolic process] which results in increased abundance of Lipid Peroxides], in Kidney (PMID 31350662)
- [[Ethanol co-treated with Hydrochloric Acid] affects lipid catabolic process] which results in increased abundance of Lipid Peroxides, in Stomach, Cell Membrane (PMID 32531310)
- ferrostatin-1 inhibits the reaction [[Benzene affects lipid catabolic process] which results in increased abundance of Lipid Peroxides], in Bone Marrow, Hematopoietic Stem Cells (PMID 35661779)
- [sodium arsenite affects lipid catabolic process] which results in increased abundance of Lipid Peroxides, in Testis (PMID 33242462)
- [[sodium arsenite results in increased abundance of Arsenic] which affects lipid catabolic process] which results in increased abundance of Lipid Peroxides, in Liver (PMID 31350662)
- [[sodium arsenite results in increased abundance of Arsenic] which affects lipid catabolic process] which results in increased abundance of Lipid Peroxides, in Kidney (PMID 31350662)
- [Acetaminophen results in increased lipid metabolic process] which results in increased abundance of Lipid Peroxides, in Hepatocytes, Cell Line, Tumor (PMID 34401974)
- ferrostatin-1 inhibits the reaction [[Acetaminophen results in increased lipid metabolic process] which results in increased abundance of Lipid Peroxides], in Hepatocytes, Cell Line, Tumor (PMID 34401974)
- Membrane Transport Modulators inhibits the reaction [[Acetaminophen results in increased lipid metabolic process] which results in increased abundance of Lipid Peroxides], in Hepatocytes, Cell Line, Tumor (PMID 34401974)
- SMPD1 protein inhibits the reaction [[Acetaminophen results in increased lipid metabolic process] which results in increased abundance of Lipid Peroxides], in Hepatocytes, Cell Line, Tumor (PMID 34401974)
- TAZ protein inhibits the reaction [[Acetaminophen results in increased lipid metabolic process] which results in increased abundance of Lipid Peroxides], in Hepatocytes, Cell Line, Tumor (PMID 34401974)
- 2'-hydroxyflavanone inhibits the reaction [[Lipopolysaccharides results in increased lipid oxidation] which results in increased abundance of Lipid Peroxides], in RAW 264.7 Cells (PMID 32800949)
- 5-(3-methoxy-5-(4-methoxystyryl)phenoxy)-2,2-dimethylpentanoic acid analog inhibits the reaction [[Dietary Fats results in increased lipid oxidation] which results in increased abundance of Lipid Peroxides], in Liver (PMID 30745416)
- 5-(3-methoxy-5-(4-methoxystyryl)phenoxy)-2,2-dimethylpentanoic acid analog inhibits the reaction [[[Methionine deficiency co-treated with Choline deficiency] results in increased lipid oxidation] which results in increased abundance of Lipid Peroxides], in Liver (PMID 30745416)
- [Acetaminophen results in increased lipid oxidation] which results in increased abundance of Lipid Peroxides, in Liver (PMID 27161652)
- alpha-Tocopherol inhibits the reaction [[Methyl Parathion results in increased lipid oxidation] which results in increased abundance of Lipid Peroxides], in Testis (PMID 32294493)
- [Benzo(a)pyrene results in increased lipid oxidation] which results in increased abundance of Lipid Peroxides, in Lung (PMID 30520250)
- [Benzo(a)pyrene results in increased lipid oxidation] which results in increased abundance of Lipid Peroxides, in Stomach (PMID 33663268)
- Biflavonoids inhibits the reaction [[Acetaminophen results in increased lipid oxidation] which results in increased abundance of Lipid Peroxides], in Liver (PMID 27161652)
- Carbenoxolone inhibits the reaction [[[Ethanol co-treated with Hydrochloric Acid] results in increased lipid oxidation] which results in increased abundance of Lipid Peroxides], in Gastric Mucosa (PMID 32006539)
- coagulin-L inhibits the reaction [[Lipopolysaccharides results in increased lipid oxidation] which results in increased abundance of Lipid Peroxides], in Liver (PMID 27568862)
- [Dibutyl Phthalate results in increased lipid oxidation] which results in increased abundance of Lipid Peroxides, in Testis (PMID 36215882)
- [Dietary Fats results in increased lipid oxidation] which results in increased abundance of Lipid Peroxides, in Liver (PMID 30745416)
- [[Ethanol co-treated with Hydrochloric Acid] results in increased lipid oxidation] which results in increased abundance of Lipid Peroxides, in Gastric Mucosa (PMID 32006539)
- galangin inhibits the reaction [[Benzo(a)pyrene results in increased lipid oxidation] which results in increased abundance of Lipid Peroxides], in Stomach (PMID 33663268)
- [Hydrogen Peroxide results in increased lipid oxidation] which results in increased abundance of Lipid Peroxides, in Testis (PMID 32294493)
- [Lipopolysaccharides results in increased lipid oxidation] which results in increased abundance of Lipid Peroxides, in Liver (PMID 27568862)
- [Lipopolysaccharides results in increased lipid oxidation] which results in increased abundance of Lipid Peroxides, in RAW 264.7 Cells (PMID 32800949)
- [lupeol binds to stearic acid] inhibits the reaction [[[Ethanol co-treated with Hydrochloric Acid] results in increased lipid oxidation] which results in increased abundance of Lipid Peroxides], in Gastric Mucosa (PMID 32006539)
- [[Methionine deficiency co-treated with Choline deficiency] results in increased lipid oxidation] which results in increased abundance of Lipid Peroxides, in Liver (PMID 30745416)
- [Methyl Parathion results in increased lipid oxidation] which results in increased abundance of Lipid Peroxides, in Testis (PMID 32294493)
- [Nanotubes, Carbon results in increased lipid oxidation] which results in increased abundance of Lipid Peroxides, in Liver (PMID 20737426)
- obeticholic acid inhibits the reaction [[Dietary Fats results in increased lipid oxidation] which results in increased abundance of Lipid Peroxides], in Liver (PMID 30745416)
- obeticholic acid inhibits the reaction [[[Methionine deficiency co-treated with Choline deficiency] results in increased lipid oxidation] which results in increased abundance of Lipid Peroxides], in Liver (PMID 30745416)
- Phytol inhibits the reaction [[Benzo(a)pyrene results in increased lipid oxidation] which results in increased abundance of Lipid Peroxides], in Lung (PMID 30520250)
- Resveratrol inhibits the reaction [[Dietary Fats results in increased lipid oxidation] which results in increased abundance of Lipid Peroxides], in Liver (PMID 30745416)
- Resveratrol inhibits the reaction [[[Methionine deficiency co-treated with Choline deficiency] results in increased lipid oxidation] which results in increased abundance of Lipid Peroxides], in Liver (PMID 30745416)
- [Diethylnitrosamine affects reactive oxygen species metabolic process] which results in increased abundance of Lipid Peroxides, in Liver, Mitochondria (PMID 36037915)
- mitoquinone inhibits the reaction [[Diethylnitrosamine affects reactive oxygen species metabolic process] which results in increased abundance of Lipid Peroxides], in Liver, Mitochondria (PMID 36037915)
